anpirtoline
Mus musculus, Comparative Toxicogenomics Database, MeSH C075631

Anpirtoline results in decreased phosphorylation of protein:
- Ppp1r1b (PMID 11880652)
